Type: protein
Organism: Homo sapiens

Targets:
1. [this protein] up-regulates CBL by binding. PMID 8524328
2. [this protein] up-regulates MAP4K1 by binding. PMID 9891069
3. [this protein] up-regulates the activity of MAP4K5 by binding. PMID 9788432
4. [this protein] up-regulates RAPGEF1 by binding. PMID 7806500
5. [this protein] up-regulates the activity of PTK2 by phosphorylation at Tyr397. PMID 11314030

Regulator: CRK
Identifier: P46108
Protein name: Adapter molecule crk